Curated chemical-gene interactions, Comparative Toxicogenomics Database
Organism: Homo sapiens

Interactions in context:
- Bile Acids and Salts inhibits the reaction [SLCO1B1 protein results in increased uptake of the compound] (PMID 19464309)
- SLCO1B1 protein results in increased uptake of the compound (PMID 19464309, 25280775)
- SLCO1B3 protein results in increased uptake of the compound (PMID 19464309, 25280775)

Effects on cell and tissue processes:
- the compound results in decreased positive regulation of actin filament depolymerization, in Lung, Cell Line, Tumor (PMID 28499611)

Compound: Phalloidine (MeSH D010590)
